Organism: Homo sapiens
Source: DisGeNet, disease

Members (8):
1. ANKS6, BICC1, BRD4, GANAB, MYC, PKD1, PKD2, PPARG

Category: Polycystic Kidney, Autosomal Dominant